Promethazine H1 Antihistamine Smooth Muscle Relaxation Action Pathway (SMP0174900, PW176586)

Organism: Homo sapiens
Category: Metabolite Pathway / Drug Action

Description
Promethazine is an H1-antihistamine. H1-antihistamines interfere with the agonist action of histamine at the H1 receptor and are administered to attenuate inflammatory process in order to treat conditions such as allergic rhinitis, allergic conjunctivitis, and urticaria. H1-antihistamines act on H1 receptors in T-cells to inhibit the immune response, in blood vessels to constrict dilated blood vessels, and in smooth muscles of lungs and intestines to relax those muscles. H1-antihistamines interfere with the agonist action of histamine at the H1 receptor and are administered to attenuate inflammatory process in order to treat conditions such as allergic rhinitis, allergic conjunctivitis, and urticaria. H1-antihistamines act on H1 receptors in T-cells to inhibit the immune response, in blood vessels to constrict dilated blood vessels, and in smooth muscles of lungs and intestines to relax those muscles. Allergies causes blood vessel dilation which causes swelling (edema) and fluid leakage. Promethazine also inhibits the H1 histamine receptor on bronchiole smooth muscle myocytes. This normally activates the Gq signalling cascade which activates phospholipase C which catalyzes the production of Inositol 1,4,5-trisphosphate (IP3) and Diacylglycerol (DAG). Because of the inhibition, IP3 doesn't activate the release of calcium from the sarcoplasmic reticulum, and DAG doesn't activate the release of calcium into the cytosol of the endothelial cell. This causes a low concentration of calcium in the cytosol, and it, therefore, cannot bind to calmodulin.Calcium bound calmodulin is required for the activation of myosin light chain kinase. This prevents the phosphorylation of myosin light chain 3, causing an accumulation of myosin light chain 3. This causes muscle relaxation, opening up the bronchioles in the lungs, making breathing easier.

Proteins
Protein kinase C alpha type (PRKCA, P17252); Myosin light chain kinase, smooth muscle (MYLK, Q15746); Histamine H1 receptor (HRH1, P35367); Voltage-dependent P/Q-type calcium channel subunit alpha-1A (CACNA1A, O00555); Voltage-dependent L-type calcium channel subunit beta-1 (CACNB1, Q02641); Voltage-dependent calcium channel subunit alpha-2/delta-2 (CACNA2D2, Q9NY47); Inositol 1,4,5-trisphosphate receptor type 1 (ITPR1, Q14643); Myosin light chain 3 (MYL3, P08590); Calmodulin-1 (CALM1, P0DP23); Phospholipase; Calmodulin; Kinase

Genes in the diagram
GNAQ, PLCB1, PPP1CB

Compounds and other labels in the diagram
Calcium; diacylglycerol; Histamine; Inhibition; Inositol 1,4,5-trisphosphate; Magnesium; Manganese; Phosphatidylinositol 4,5-bisphosphate; Promethazine; Protein

References
PMID 29126136, PMID 17139284, PMID 17016423, PMID 6387510, PMID 6385987, PMID 7925473, PMID 12508121, PMID 3417683, PMID 3357795, PMID 2789520, PMID 11118617, PMID 10760467, PMID 9628581, PMID 10198165, PMID 8575746